# probable 3-hydroxyacyl-CoA dehydrogenase (PA5188)

Organism: Pseudomonas aeruginosa PAO1
Location: Cytoplasmic
General function: oxidation-reduction process, fatty acid metabolic process
Specific function: oxidoreductase activity, oxidoreductase activity, acting on the CH-OH group of donors, NAD or NADP as acceptor, coenzyme binding, 3-hydroxyacyl-CoA dehydrogenase activity

## Reactions
L-3-HYDROXYACYL-COA + NAD+ => 3-KETOACYL-COA + NADH + Hydrogen ion
Long-Chain-3S-Hydroxyacyl-CoAs + NAD+ => Long-Chain-oxoacyl-CoAs + NADH + Hydrogen ion
D-3-HYDROXYACYL-COA + NAD+ => 3-KETOACYL-COA + NADH + Hydrogen ion
Long-Chain-3S-Hydroxyacyl-CoAs => Long-Chain-Trans-23-Dehydroacyl-CoA + Water

## Gene Ontology
Function: oxidoreductase activity; oxidoreductase activity, acting on the CH-OH group of donors, NAD or NADP as acceptor; coenzyme binding; 3-hydroxyacyl-CoA dehydrogenase activity
Process: oxidation-reduction process; fatty acid metabolic process